Organism: Homo sapiens

Complexes listed under this subunit:
1. [this subunit], CDCA2 [PDB; PDB:5sw9]
2. KIF4A, [this subunit] [PDB; PDB:6oyl]
3. [this subunit], CRYBG1 [PDB; PDB:6vro]

Subunit: PPP2R5C